Ortholog: U3 small nucleolar RNA-associated protein 11
KEGG ortholog K14769
Symbol: UTP11

Functional classification
* KEGG Orthology (KO) > Brite Hierarchies > Protein families: genetic information processing > Ribosome biogenesis
* Ribosome biogenesis > Eukaryotic type > 90S particles > U3 small nucleolar RNA-associated proteins

Genes in model organisms
* Homo sapiens (human): UTP11
* Mus musculus (house mouse): Utp11
* Drosophila melanogaster (fruit fly): CG1789
* Caenorhabditis elegans (nematode): C16C10.2
* Saccharomyces cerevisiae (budding yeast): UTP11
* Arabidopsis thaliana (thale cress): EDA14
* Rattus norvegicus (rat): Utp11
* Danio rerio (zebrafish): utp11
* Schizosaccharomyces pombe (fission yeast): utp11
* Oryza sativa japonica (Japanese rice): OsJ_03819

References
* Dragon F et al. A large nucleolar U3 ribonucleoprotein required for 18S ribosomal RNA biogenesis. Nature 417:967-70 (2002) doi:10.1038/nature00769
